UBR5 ubiquitinates ligand-bound VDR when VDR is not associated with Nuclear receptor coactivators (NCOAs) (Human).
Organism: Homo sapiens
Type: Gene Ontology causal activity model

Activities:
1. ubiquitin protein ligase activity, enabled by UBR5 [direct assay: PMID 37478846]
   input: VDR [PMID 37478846]
   occurs in: chromatin [PMID 37478846]
   part of: nuclear protein quality control by the ubiquitin-proteasome system [PMID 37478846]
   directly negatively regulates (-) step 2 (VDR nuclear receptor activity) [direct assay: PMID 37478846]

2. nuclear receptor activity, enabled by VDR [direct assay: PMID 10678179, PMID 12016314, PMID 17082781]
   occurs in: chromatin [PMID 12016314]
   part of: retinoic acid receptor signaling pathway [PMID 28698609]
   small-molecule activator (+): calcitriol
   directly positively regulates (+) step 3 (NCOA3 transcription coactivator activity) [direct assay: PMID 10678179, PMID 12016314, PMID 17082781]

3. transcription coactivator activity, enabled by NCOA3 [direct assay: PMID 9267036]
   occurs in: chromatin [PMID 9267036]
   part of: vitamin D receptor signaling pathway [PMID 9267036]
   removes input for (-) step 1 (UBR5 ubiquitin protein ligase activity)

Gene products: NCOA3, UBR5, VDR